pcdh15b (ZFIN:ZDB-GENE-050214-1)
Organism: Danio rerio
Type: Gene Ontology causal activity model

Annotated activities:
- pcdh15b acts causally upstream of or within eye development [mutant phenotype: PMID 15634702]
- pcdh15b acts causally upstream of or within detection of light stimulus involved in visual perception [mutant phenotype: PMID 15634702]